Pathway figure: Pathways leading to lignin and heteroxylan in maize pericarp at stage R3
Paper: Developing Pericarp of Maize: A Model to Study Arabinoxylan Synthesis and Feruloylation. Anne-Laure Chateigner-Boutin, et al. Front Plant Sci. 2016;7:1476. PMC5043055, Figure 5
Possible Homo sapiens genes, matched automatically to the figure's text: COMT, CAD, JCAD

Caption: Pathways leading to lignin and heteroxylan in maize pericarp at stage R3. Enzymes and intermediate compounds are depicted. The thickness of the arrows represents the expression level of the genes known or proposed to carry out the activity in maize pericarp, while a cross means no expression. Dashed lines represent the proposed pathway but with no experimental evidence or unknown enzymes. PAL, phenylalanine ammonia lyase; TAL, tyrosine ammonia lyase; 4CL, 4-coumarate:CoA ligase; CCoAOMT, caffeoyl-CoA O-methyltransferase; COMT, caffeic acid O-methyltransferase; CCR, cinnamoyl-CoA reductase; CAD cinnamyl alcohol dehydrogenase; C4H, cinnamate 4-hydroxylase; C3H, p-coumarate 3-hydroxylase; HCT, hydroxycinnamoyl transferase; F5H, ferulate 5-hydroxylase; CSE, Caffeoyl shikimate esterase; ALDH, aldehyde dehydrogenase; PER: peroxidase; Lacc, laccase; XT, xylosyl transferase; XAT, xylan arabinosyltransferase; XAX, xylan xylosyltransferase; GUX, glucuronyltransferase; Tase, transferase; FT, feruloyltransferase; FA, ferulate; diFA, diferulate.
